Degeneration of dopaminergic neurons of the nigrostriatal pathway leads to impaired, Learning and memory
Key event relationship 3077, AOP-Wiki
Upstream event: Degeneration of dopaminergic neurons of the nigrostriatal pathway
Downstream event: impaired, Learning and memory

Part of:
- Neuron defect induced early behavioral change (AOP 471)